Wolman Disease
Source: PathBank, through Pathway Commons. Organism: Homo sapiens.
Pathway Commons derived these pairs by rule from the database's reactions. Any PMIDs belong to those reactions, and may not test the pair.

Relations between its molecules:
- ACAT1 catalyses a step that precedes the step catalysed by ACAT2 [PMID 5725512, 15733928, 17371050]; HMGCS2 [PMID 676035, 3709573, 5725512, 7893153, 11479731, 17371050].
- ACAT2 catalyses a step that precedes the step catalysed by ACAT1 [PMID 5725512, 15733928, 17371050]; HMGCS2 [PMID 1358203, 7893153, 15733928].
- CYP51A1 catalyses a step that precedes the step catalysed by TM7SF2 [PMID 2007571, 3771545, 8619637, 11969204, 12618959, 16784888 and 1 more].
- DHCR24 catalyses a step that precedes the step catalysed by CYP51A1, MSMO1; EBP [PMID 10391218, 10391219, 11519011, 14404284, 17984220, 19520779 and 2 more]; SC5D [PMID 3037232, 10344195, 10786622, 11519011, 12189593, 17984220 and 2 more].
- EBP catalyses a step that precedes the step catalysed by DHCR24 [PMID 3037232, 9894009, 10391219, 11519011, 12133002, 17984220 and 2 more]; SC5D [PMID 2422166, 3997841, 9291139, 9894009, 10344195, 10391218 and 8 more].
- FDFT1 catalyses a step that precedes the step catalysed by SQLE [PMID 7864626, 10666321, 10896663].
- FDPS catalyses a step that precedes the step catalysed by GGPS1 [PMID 7295734, 9741684, 10026212, 16684881, 16698791, 33246356].
- GGPS1 catalyses a step that precedes the step catalysed by FDPS [PMID 7295734, 9741684, 10026212, 16684881, 16698791, 33246356].
- HMGCS2 catalyses a step that precedes the step catalysed by ACAT1 [PMID 676035, 3709573, 5725512, 7893153, 11479731, 17371050]; ACAT2 [PMID 1358203, 7893153, 15733928].
- LSS catalyses a step that precedes the step catalysed by CYP51A1 [PMID 2007571, 3771545, 5918048, 8593458, 8619637, 11969204 and 2 more]; DHCR24 [PMID 1577721, 3356951, 3746668, 5918048, 8593458, 14404284 and 3 more].
- MSMO1 catalyses a step that precedes the step catalysed by NSDHL [PMID 240818, 4401584, 7228857, 8663358, 10710235, 12829805 and 1 more].
- MVD catalyses a step that precedes the step catalysed by FDPS [PMID 7295734, 8188698, 8626466, 9741684, 10026212, 16684881 and 2 more]; GGPS1 [PMID 6833883, 8626466, 9741684, 10026212, 16684881, 16698791 and 6 more].
- NSDHL catalyses a step that precedes the step catalysed by HSD17B7 [PMID 4401584, 10710235, 11969204, 12829805, 14506130].
- SC5D catalyses a step that precedes the step catalysed by DHCR24, EBP.
- SQLE catalyses a step that precedes the step catalysed by LSS [PMID 5918048, 8593458, 10666321, 14766201].
- TM7SF2 catalyses a step that precedes the step catalysed by DHCR24; MSMO1 [PMID 16784888].
- 4a-Carboxy-4b-methyl-5a-cholesta-8,24-dien-3b-ol is consumed under control of NSDHL.
- Coenzyme A is consumed under control of ACAT1, ACAT2.
- Each of acetoacetyl-CoA, acetyl-CoA is consumed under control of ACAT1, ACAT2, HMGCS2.
- water is consumed under control of HMGCS2.
- squalene is consumed under control of SQLE [PMID 10666321].
- (S)-2,3-epoxysqualene is consumed under control of LSS [PMID 5918048, 8593458, 14766201, 17925399, 17925400, 18830876 and 1 more].
- (3S)-3-hydroxy-3-methylglutaryl-CoA is consumed under control of HMGCR [PMID 2991281, 6833883, 17015489, 18216769].
- hexadecanoic acid is consumed under control of LIPA, SOAT1.
- (R)-5-diphosphomevalonic acid is consumed under control of MVD [PMID 6833883, 8188698, 8626466, 17015489, 18216769].
- prenyl diphosphate is consumed under control of FDPS, GGPS1 [PMID 9741684, 10026212, 16684881, 33246356]; IDI1.
- cholesterol is consumed under control of DHCR24, LIPA; SOAT1 [PMID 8049197, 8407899, 9020103, 9756920, 9857049, 10438503 and 4 more].
- 5alpha-cholesta-7,24-dien-3beta-ol is consumed under control of DHCR24 [PMID 3037232, 11519011, 17984220, 19520779, 19520780].
- lanosterol is consumed under control of CYP51A1 [PMID 2007571, 3771545, 8619637, 11969204, 18694951, 20149798]; DHCR24 [PMID 1577721, 3356951, 3746668, 14404284, 23050906, 24095826].
- isopentenyl diphosphate is consumed under control of FDPS, GGPS1, IDI1.
- 5alpha-cholest-7-en-3beta-ol is consumed under control of DHCR24; EBP [PMID 11111101]; SC5D [PMID 10344195, 10786622, 12189593, 12812989, 14404284, 26114596].
- geranyl diphosphate is consumed under control of FDPS, GGPS1 [PMID 9741684, 10026212, 16684881].
- 2-trans,6-trans-farnesyl diphosphate is consumed under control of FDFT1.
- (R)-5-phosphomevalonic acid is consumed under control of PMVK.
- desmosterol is consumed under control of DHCR24 [PMID 6833883, 11519011, 17015489, 17984220, 18216769, 19520779 and 2 more].
- cholesta-5,7-dien-3beta-ol is consumed under control of DHCR24, EBP, SC5D.
- 4,4-dimethyl-5alpha-cholesta-8,14,24-trien-3beta-ol is consumed under control of TM7SF2 [PMID 12618959, 16784888].
- zymosterol is consumed under control of DHCR24 [PMID 11519011, 14404284, 17984220, 19520779, 19520780, 26114596]; EBP [PMID 2422166, 9894009, 10391218, 10391219, 12133002].
- 14-demethyllanosterol is consumed under control of DHCR24, MSMO1.
- mevalonic acid is consumed under control of MVK [PMID 9392419].
- Each of 7-dehydrodesmosterol, 24,25-dihydrolanosterol is consumed under control of DHCR24.
- 3-Keto-4-methylzymosterol is consumed under control of HSD17B7.
- 4a-Carboxy-4b-methyl-5a-cholesta-8,24-dien-3b-ol is used to produce 3-Keto-4-methylzymosterol.
- Coenzyme A is used to produce acetyl-CoA.
- acetoacetyl-CoA is used to produce (3S)-3-hydroxy-3-methylglutaryl-CoA, Coenzyme A, acetyl-CoA.
- acetyl-CoA is used to produce (3S)-3-hydroxy-3-methylglutaryl-CoA, Coenzyme A, acetoacetyl-CoA.
- water is used to produce (3S)-3-hydroxy-3-methylglutaryl-CoA, Coenzyme A.
- squalene is used to produce (S)-2,3-epoxysqualene [PMID 1964954, 10666321].
- (S)-2,3-epoxysqualene is used to produce lanosterol [PMID 5918048, 8593458, 14766201, 17925399, 17925400, 18830876 and 1 more].
- (3S)-3-hydroxy-3-methylglutaryl-CoA is used to produce Coenzyme A, mevalonic acid.
- hexadecanoic acid is used to produce cholesteryl ester, water.
- (R)-5-diphosphomevalonic acid is used to produce isopentenyl diphosphate.
- prenyl diphosphate is used to produce isopentenyl diphosphate; geranyl diphosphate [PMID 9741684, 10026212, 16684881, 33246356].
- cholesterol is used to produce water; cholesteryl ester [PMID 4335615, 4340992, 8049197, 8407899, 9756920, 9829992 and 7 more]; desmosterol [PMID 11111101].
- 5alpha-cholesta-7,24-dien-3beta-ol is used to produce 5alpha-cholest-7-en-3beta-ol [PMID 7946524, 17984220, 19520779, 19520780]; 7-dehydrodesmosterol [PMID 3997841, 10344195, 12189593, 12812989].
- lanosterol is used to produce 4,4-dimethyl-5alpha-cholesta-8,14,24-trien-3beta-ol [PMID 2007571, 3771545, 7946524, 8619637, 10405341, 11111101 and 2 more]; 24,25-dihydrolanosterol [PMID 14404284, 23050906, 24095826]; formic acid.
- isopentenyl diphosphate is used to produce 2-trans,6-trans-farnesyl diphosphate, geranyl diphosphate, prenyl diphosphate.
- 5alpha-cholest-7-en-3beta-ol is used to produce 5alpha-cholesta-7,24-dien-3beta-ol [PMID 7946524]; 5alpha-cholest-8-en-3beta-ol [PMID 4475632, 5810070, 11111101, 12133002]; cholesta-5,7-dien-3beta-ol [PMID 10344195, 12189593, 12812989, 14404284, 26114596].
- geranyl diphosphate is used to produce 2-trans,6-trans-farnesyl diphosphate.
- 2-trans,6-trans-farnesyl diphosphate is used to produce squalene.
- (R)-5-phosphomevalonic acid is used to produce (R)-5-diphosphomevalonic acid.
- desmosterol is used to produce cholesterol [PMID 6833883, 11111101, 11519011, 17015489, 17984220, 18216769 and 2 more].
- cholesta-5,7-dien-3beta-ol is used to produce 5alpha-cholest-7-en-3beta-ol, 7-dehydrodesmosterol, 8-Dehydrocholesterol, calciol; cholesterol [PMID 9465114, 14404284, 15670717, 26114596].
- 4,4-dimethyl-5alpha-cholesta-8,14,24-trien-3beta-ol is used to produce 14-demethyllanosterol [PMID 7946524, 9878250, 11969204, 12618959, 16784888].
- zymosterol is used to produce 5alpha-cholesta-7,24-dien-3beta-ol [PMID 2422166, 10391218, 10391219]; 5alpha-cholest-8-en-3beta-ol [PMID 9291139, 9638657, 11519011, 12162789, 14404284, 17984220 and 3 more].
- 14-demethyllanosterol is used to produce 4a-Carboxy-4b-methyl-5a-cholesta-8,24-dien-3b-ol [PMID 6299366, 7430141, 14653780]; 4,4-Dimethyl-5a-cholesta-8-en-3b-ol.
- 4alpha-methylzymosterol is used to produce zymosterol [PMID 11108725].
- mevalonic acid is used to produce (R)-5-phosphomevalonic acid.
- 7-dehydrodesmosterol is used to produce desmosterol [PMID 9465114, 10329655, 11111101]; cholesta-5,7-dien-3beta-ol.
- 24,25-dihydrolanosterol is used to produce lanosterol.
- 3-Keto-4-methylzymosterol is used to produce 4alpha-methylzymosterol.
- Each of ACAT1, ACAT2 controls production of Coenzyme A, acetoacetyl-CoA, acetyl-CoA.
- CYP51A1 controls production of 4,4-dimethyl-5alpha-cholesta-8,14,24-trien-3beta-ol [PMID 2007571, 3771545, 8619637, 11969204, 20149798]; formic acid.
- DHCR24 controls production of 4,4-Dimethyl-5a-cholesta-8-en-3b-ol, 5alpha-cholesta-7,24-dien-3beta-ol, 7-dehydrodesmosterol, cholesta-5,7-dien-3beta-ol, desmosterol, lanosterol; cholesterol [PMID 6833883, 11519011, 17015489, 17984220, 18216769, 19520779 and 2 more]; 5alpha-cholest-8-en-3beta-ol [PMID 11519011, 14404284, 17984220, 19520779, 19520780, 26114596]; 5alpha-cholest-7-en-3beta-ol [PMID 3037232, 11519011, 17984220, 19520779, 19520780]; 24,25-dihydrolanosterol [PMID 1577721, 3356951, 3746668, 14404284, 23050906, 24095826].
- EBP controls production of cholesterol; 5alpha-cholesta-7,24-dien-3beta-ol [PMID 2422166, 9894009, 10391218, 10391219, 12133002]; 5alpha-cholest-8-en-3beta-ol [PMID 11111101].
- FDFT1 controls production of squalene [PMID 1318747, 7864626, 10896663].
- Each of FDPS, GGPS1 controls production of geranyl diphosphate [PMID 9741684, 10026212, 16684881, 33246356]; 2-trans,6-trans-farnesyl diphosphate.
- HMGCR controls production of Coenzyme A, mevalonic acid.
- HMGCS2 controls production of Coenzyme A; (3S)-3-hydroxy-3-methylglutaryl-CoA [PMID 1358203, 7893153, 11479731].
- HSD17B7 controls production of 4alpha-methylzymosterol [PMID 12829805].
- IDI1 controls production of prenyl diphosphate [PMID 8806705]; isopentenyl diphosphate.
- LIPA controls production of cholesteryl ester, water.
- LSS controls production of lanosterol [PMID 5918048, 8593458, 14766201, 17925399, 17925400, 18830876 and 1 more].
- MSMO1 controls production of 4a-Carboxy-4b-methyl-5a-cholesta-8,24-dien-3b-ol.
- MVD controls production of isopentenyl diphosphate.
- MVK controls production of (R)-5-phosphomevalonic acid.
- NSDHL controls production of 3-Keto-4-methylzymosterol.
- PMVK controls production of (R)-5-diphosphomevalonic acid [PMID 6833883, 11111079, 14729858, 16519518, 17015489, 18216769].
- SC5D controls production of 5alpha-cholest-7-en-3beta-ol; cholesta-5,7-dien-3beta-ol [PMID 10344195, 10786622, 12189593, 12812989, 14404284, 26114596].
- SOAT1 controls production of water; cholesteryl ester [PMID 8049197, 8407899, 9756920, 10438503, 11584272, 15850387 and 2 more].
- SQLE controls production of (S)-2,3-epoxysqualene [PMID 10666321].
- TM7SF2 controls production of 14-demethyllanosterol [PMID 12618959, 16784888].
- Coenzyme A reacts with acetoacetyl-CoA.
- acetoacetyl-CoA reacts with acetyl-CoA, water.
- acetyl-CoA reacts with water.
- hexadecanoic acid reacts with cholesterol.
- prenyl diphosphate reacts with isopentenyl diphosphate.
- isopentenyl diphosphate reacts with geranyl diphosphate.

Genes (23): ACAT1, ACAT2, CYP51A1, DHCR24, EBP, FDFT1, FDPS, GGPS1, HMGCR, HMGCS2, HSD17B7, IDI1, LIPA, LSS, MSMO1, MVD, MVK, NSDHL, PMVK, SC5D, SOAT1, SQLE, TM7SF2
Small molecules (35): (3S)-3-hydroxy-3-methylglutaryl-CoA; (R)-5-diphosphomevalonic acid; (R)-5-phosphomevalonic acid; (S)-2,3-epoxysqualene; 14-demethyllanosterol; 2-trans,6-trans-farnesyl diphosphate; 24,25-dihydrolanosterol; 3-Keto-4-methylzymosterol; 4,4-Dimethyl-5a-cholesta-8-en-3b-ol; 4,4-dimethyl-5alpha-cholesta-8,14,24-trien-3beta-ol; 4a-Carboxy-4b-methyl-5a-cholesta-8,24-dien-3b-ol; 4alpha-methylzymosterol; 5alpha-cholest-7-en-3beta-ol; 5alpha-cholest-8-en-3beta-ol; 5alpha-cholesta-7,24-dien-3beta-ol; 7-dehydrodesmosterol; 8-Dehydrocholesterol; Coenzyme A; acetoacetyl-CoA; acetyl-CoA; calciol; cholesta-5,7-dien-3beta-ol; cholesterol; cholesteryl ester; desmosterol; formic acid; geranyl diphosphate; hexadecanoic acid; isopentenyl diphosphate; lanosterol; mevalonic acid; prenyl diphosphate; squalene; water; zymosterol